MTTP
Organism: Homo sapiens
Identifier: P55157
Protein name: Microsomal triglyceride transfer protein large subunit

Regulation collected from pathway and interaction resources:
APOB (Apolipoprotein B-100) acts on MTTP [BioGRID, CellTalkDB, HINT, HPRD, IntAct, Lit-BM-17, Reactome; PMID 26224785, 9915855, 29650752, 27487388, 11358959]
P4HB (Protein disulfide-isomerase) acts on MTTP [CellTalkDB, HINT, Reactome; PMID 9915855, 31395737, 37289586]
HNF4A (Hepatocyte nuclear factor 4-alpha) acts on MTTP [SPIKE; PMID 7961826]
Signalling regulators without a cited paper, each inhibits MTTP: SREBF1 [Wang]
HNF4A (Hepatocyte nuclear factor 4-alpha) induces transcription of MTTP [ExTRI, PAZAR, TRRUST, DoRothEA confidence D; PMID 22357705, 15337761, 15547294, 7961826]
HNF1A (Hepatocyte nuclear factor 1-alpha) induces transcription of MTTP [DoRothEA-A, ExTRI, HOCOMOCO, HTRI, HTRIdb, JASPAR, NTNU.Curated, TRRUST, DoRothEA confidence A; PMID 15337761, 18697801, 22357705]
NR2F1 (COUP transcription factor 1) represses transcription of MTTP [ExTRI, TRRUST; PMID 20007910, 22357705]
SREBF1 (Sterol regulatory element-binding protein 1) activates (majority of sources) or inhibits MTTP [SIGNOR, TFactS, DoRothEA confidence D; PMID 10455139, 11111091]
PPARA (Peroxisome proliferator-activated receptor alpha) induces transcription of MTTP [ExTRI, NTNU.Curated; PMID 15537571]
PPARGC1B (Peroxisome proliferator-activated receptor gamma coactivator 1-beta) induces transcription of MTTP [NTNU.Curated; PMID 16950764]
RXRA (Retinoic acid receptor RXR-alpha) induces transcription of MTTP [NTNU.Curated; PMID 16950764]
SREBF2 (Sterol regulatory element-binding protein 2) represses transcription of MTTP [DoRothEA-A, HTRI, HTRIdb, TFactS, TRRUST, DoRothEA confidence A; PMID 10455139]
hsa-miR-30c targets the mRNA of MTTP [miRTarBase; PMID 24007526]
hsa-miR-30e-5p;hsa-miR-30e targets the mRNA of MTTP [miRTarBase; PMID 25305447]

Intercellular roles and location: intracellular